Curated chemical-gene interactions, Comparative Toxicogenomics Database
Organism: Rattus norvegicus

Interactions in context:
- SLC15A1 protein results in increased transport of the compound (PMID 19881305)

Effects on cell and tissue processes:
- the compound results in increased positive regulation of urine volume, in Kidney (PMID 15314997)
- Ethanol inhibits the reaction [the compound results in increased positive regulation of urine volume], in Kidney (PMID 15314997)

Compound: Cephalexin (MeSH D002506)
